Pathway figure: 2-(Nitroaryl)-5-Substituted-1,3,4-Thiadiazole Derivatives with Antiprotozoal Activities: In Vitro and In Vivo Study
Paper: 2-(Nitroaryl)-5-Substituted-1,3,4-Thiadiazole Derivatives with Antiprotozoal Activities: In Vitro and In Vivo Study. Alireza Mousavi, et al. Molecules. 2022 Sep;27(17):5559. PMC9457997, SF1

Caption: Synthesis pathway to megazol derivatives.
